Vcan
Organism: Mus musculus
Protein name: Versican core protein

Receptors in cell-cell communication lists:
- Cd44 (CD44 antigen): listed by Baccin 2020, Cain 2020, CellTalkDB, ConnectomeDB2025, LIANA mouse consensus, Skelly 2018; inferred from the human pair; ecm ligand; curators' verdict: incorrect; PMID 10950950
- Selp (P-selectin): listed by Baccin 2020, Cain 2020, CellTalkDB, ConnectomeDB2025, LIANA mouse consensus, Skelly 2018; inferred from the human pair; ecm ligand; curators' verdict: correct; PMID 10950950
- Tlr2 (Toll-like receptor 2): listed by Baccin 2020, Cain 2020, CellTalkDB, ConnectomeDB2025, LIANA mouse consensus, Skelly 2018; ecm ligand; curators' verdict: correct; PMID 19122641, 19608024
- Egfr (Epidermal growth factor receptor): listed by Baccin 2020, Cain 2020, CellTalkDB, LIANA mouse consensus, Skelly 2018; ecm ligand; curators' verdict: correct; PMID 16045811, 23449934
- Itgb1 (Integrin beta-1): listed by Cain 2020, ConnectomeDB2025, LIANA mouse consensus, Skelly 2018; inferred from the human pair; PMID 11805102
- Sell (L-selectin): listed by Baccin 2020, Cain 2020, LIANA mouse consensus, Skelly 2018; ecm ligand; curators' verdict: correct; PMID 16148216
- Itga4 (Integrin alpha-4): listed by Cain 2020, LIANA mouse consensus, Skelly 2018
- Tlr1 (Toll-like receptor 1): listed by Cain 2020, LIANA mouse consensus, Skelly 2018
- CD44: listed by Baccin 2020; ecm ligand; curators' verdict: correct; PMID 16045811